MNXR174186: 2'-phospho-[ligated tRNA]:NAD+ phosphotransferase

Reaction: nicotinamide + ADP-alpha-D-ribose 1'',2''-cyclic phosphate + an uncharged tRNA + H2O = 2-phospho-ligated-tRNA + NAD(+)
Not balanced or not checked.
Compounds:
- nicotinamide (MNXM216; chebi:17154), C6H6N2O, charge 0, SMILES NC(=O)C1=CC=CN=C1
- ADP-alpha-D-ribose 1'',2''-cyclic phosphate (MNXM6154; chebi:76596), C15H19N5O16P3, charge -3, SMILES NC1=NC=NC2=C1N=CN2[C@@H]1O[C@H](COP(=O)([O-])OP(=O)([O-])OC[C@H]2O[C@@H]3OP(=O)([O-])O[C@@H]3[C@@H]2O)[C@@H](O)[C@H]1O
- an uncharged tRNA (MNXM7850; metacycM:tRNAs), C28H34N11O21P3*, charge -3, SMILES [*]OP(=O)([O-])OC[C@H]1O[C@@H](N2C=CC(N)=NC2=O)[C@H](O)[C@@H]1OP(=O)([O-])OC[C@H]1O[C@@H](N2C=CC(N)=NC2=O)[C@H](O)[C@@H]1OP(=O)([O-])OC[C@H]1O[C@@H](N2C=NC3=C(N)N=CN=C32)[C@H](O)[C@@H]1O
- H2O (WATER; mnx:WATER), H2O, charge 0, SMILES [H]O[H]
- 2-phospho-ligated-tRNA (MNXM730778; seedM:cpd21917), C10H13O19P4*4, charge -5, SMILES [*]OP(=O)([O-])OC[C@H]1O[C@@H]([*])[C@H](OP(=O)([O-])[O-])[C@@H]1OP(=O)([O-])OC[C@H]1O[C@@H]([*])[C@H](O)[C@@H]1OP(=O)([O-])O[*]
- NAD(+) (MNXM8; chebi:57540), C21H26N7O14P2, charge -1, SMILES NC(=O)C1=CC=C[N+]([C@@H]2O[C@H](COP(=O)([O-])OP(=O)([O-])OC[C@H]3O[C@@H](N4C=NC5=C4N=CN=C5N)[C@H](O)[C@@H]3O)[C@@H](O)[C@H]2O)=C1
EC numbers: 2.7.1.160 (2'-phosphotransferase)

The same reaction in each source database:
- ModelSEED rxn17673 (2'-phospho-[ligated tRNA]:NAD+ phosphotransferase; 2'-phospho-tRNA:NAD+ phosphotransferase; 2'-phosphotransferase; 2.7.1.160-RXN.c; Tpt1; Tpt1p; yeast 2'-phosphotransferase): NAD + 2-phospho-ligated-tRNA = H2O + Nicotinamide + ADP-ribose 1'',2''-phosphate + tRNAs
